Text mining of the figure suggests these Homo sapiens genes: PRKCG, PRKD3, PRKCE, PRKCH, G6PD, PRKCQ, PRKCD, PRKCA, PRKCB, PRKCZ, PRKCI

Caption: Biochemical/molecular pathway by which maternal hyperglycemia may cause birth defects. Excess glucose transported to the embryo is metabolized. Increased glycolytic flux stimulates glucosamine-6-PO4synthesis (GN-6-P), which inhibits G6PD activity, which decreases NADPH synthesis, which decreases GSH synthesis. Increased glycolytic flux also stimulates the DAG/PKC pathway, which may also inhibit NADPH and GSH synthesis. Increased glucose metabolism, some of which is aerobic, increases oxygen consumption faster than it can be delivered, which stimulates superoxide production. Increased superoxide production increases hydrogen peroxide production, which, due to decreased GSH availability, leads to increased production of the hydroxyl radical, rather than water. The resulting oxidative stress inhibits expression of critical regulatory genes (such as Pax3), which leads to derepression of a cell cycle regulator (such as p53), which leads to apoptosis. Loss of a critical mass of progenitor cells by a newly forming organ or structure will lead to a birth defect.
Paper: Understanding Diabetic Teratogenesis: Where Are We Now and Where Are We Going?. Sheller Zabihi, et al. Birth Defects Res A Clin Mol Teratol. ;88(10):779-790. PMC5070114, Figure 2
Pathway figure: Biochemical/molecular pathway by which maternal hyperglycemia may cause birth defects
